# csiR regulon

Organism: Escherichia coli K-12 MG1655
Source: CoryneRegNet 7

Repressed targets (5):
Operon starting at b2659
  - lhgO (b2660), L-2-hydroxyglutarate dehydrogenase: experimental (RegulonDB)
  - gabD (b2661), succinate-semialdehyde dehydrogenase (NADP(+)) GabD: experimental (RegulonDB)
  - csiD (b2659), glutarate dioxygenase GlaH: experimental (RegulonDB)
  - gabP (b2663), 4-aminobutanoate:H(+) symporter: experimental (RegulonDB)
  - gabT (b2662), 4-aminobutyrate aminotransferase GabT: experimental (RegulonDB)

Regulator gene: b2664, DNA-binding transcriptional repressor GlaR
